Reaction: NADH (MNXM10) + acetyl-CoA (MNXM1104266) + FADH2 (MNXM1105762) + C8:1 fatty acyl-coa, derived from C18:3 (MNXM162938) + NADP(+) (MNXM5) = FAD (MNXM1364149) + C10:2 fatty acyl-coa, derived from C18:3 (MNXM163330) + CoA (MNXM727276) + NADPH (MNXM738702) + NAD(+) (MNXM8) + H2O (WATER)
Not balanced or not checked.
Compounds:
- NADH (MNXM10; chebi:57945), C21H27N7O14P2, charge -2, SMILES NC(=O)C1=CN([C@@H]2O[C@H](COP(=O)([O-])OP(=O)([O-])OC[C@H]3O[C@@H](N4C=NC5=C4N=CN=C5N)[C@H](O)[C@@H]3O)[C@@H](O)[C@H]2O)C=CC1
- acetyl-CoA (MNXM1104266; chebi:57288), C23H34N7O17P3S, charge -4, SMILES CC(=O)SCCNC(=O)CCNC(=O)[C@H](O)C(C)(C)COP(=O)([O-])OP(=O)([O-])OC[C@H]1O[C@@H](N2C=NC3=C2N=CN=C3N)[C@H](O)[C@@H]1OP(=O)([O-])[O-]
- FADH2 (MNXM1105762; chebi:58307), C27H33N9O15P2, charge -2, SMILES CC1=CC2=C(C=C1C)N(C[C@H](O)[C@H](O)[C@H](O)COP(=O)([O-])OP(=O)([O-])OC[C@H]1O[C@@H](N3C=NC4=C3N=CN=C4N)[C@H](O)[C@@H]1O)C1=C(N2)C(=O)NC(=O)N1
- C8:1 fatty acyl-coa, derived from C18:3 (MNXM162938; biggM:c81_5Zcoa)
- NADP(+) (MNXM5; chebi:58349), C21H25N7O17P3, charge -3, SMILES NC(=O)C1=CC=C[N+]([C@@H]2O[C@H](COP(=O)([O-])OP(=O)([O-])OC[C@H]3O[C@@H](N4C=NC5=C4N=CN=C5N)[C@H](OP(=O)([O-])[O-])[C@@H]3O)[C@@H](O)[C@H]2O)=C1
- FAD (MNXM1364149; chebi:57692), C27H33N9O15P2, charge 0, SMILES CC1=CC2=C(C=C1C)N(C[C@H](O)[C@H](O)[C@H](O)COP(=O)(O)OP(=O)(O)OC[C@H]1O[C@@H](N3C=NC4=C3N=CN=C4N)[C@H](O)[C@@H]1O)C1=NC(=O)NC(=O)C1=N2
- C10:2 fatty acyl-coa, derived from C18:3 (MNXM163330; biggM:c102_4Z_7Zcoa)
- CoA (MNXM727276; chebi:57287), C21H32N7O16P3S, charge -4, SMILES CC(C)(COP(=O)([O-])OP(=O)([O-])OC[C@H]1O[C@@H](N2C=NC3=C2N=CN=C3N)[C@H](O)[C@@H]1OP(=O)([O-])[O-])[C@@H](O)C(=O)NCCC(=O)NCCS
- NADPH (MNXM738702; chebi:57783), C21H26N7O17P3, charge -4, SMILES NC(=O)C1=CN([C@@H]2O[C@H](COP(=O)([O-])OP(=O)([O-])OC[C@H]3O[C@@H](N4C=NC5=C4N=CN=C5N)[C@H](OP(=O)([O-])[O-])[C@@H]3O)[C@@H](O)[C@H]2O)C=CC1
- NAD(+) (MNXM8; chebi:57540), C21H26N7O14P2, charge -1, SMILES NC(=O)C1=CC=C[N+]([C@@H]2O[C@H](COP(=O)([O-])OP(=O)([O-])OC[C@H]3O[C@@H](N4C=NC5=C4N=CN=C5N)[C@H](O)[C@@H]3O)[C@@H](O)[C@H]2O)=C1
- H2O (WATER; mnx:WATER), H2O, charge 0, SMILES [H]O[H]

The same reaction in each source database:
- BiGG: Acetyl-CoA + Flavin adenine dinucleotide reduced + Nicotinamide adenine dinucleotide - reduced + Nicotinamide adenine dinucleotide phosphate + C8:1 fatty acyl-coa, derived from C18:3 = Coenzyme A + Flavin adenine dinucleotide oxidized + H2O H2O + Nicotinamide adenine dinucleotide + Nicotinamide adenine dinucleotide phosphate - reduced + C10:2 fatty acyl-coa, derived from C18:3

Names: Beta oxidation of fatty acid

Source identifiers: BiGG FAOXC102_4Z_7Zm
MetaNetX MNXR99268
